Cd27: innate immunity interactions
Curated in InnateDB. Organism: Mus musculus.

Cd27 interacts with Ehmt2 (physical association; Cd27 dna). chromatin immunoprecipitation assay, T cell, spleen, PMID 24120360
Cd27 interacts with Hdac2 (physical association; Cd27 dna). chromatin immunoprecipitation assay, T cell, spleen, PMID 24120360
Cd27 interacts with Prdm1 (physical association; Cd27 dna). chromatin immunoprecipitation assay, T cell, spleen, PMID 24120360